MNXR144688: Peptidoglycan subunit synthesis

Reaction: di-trans,octa-cis-undecaprenyl diphosphate + Peptidoglycan polymer (n subunits) = di-trans,octa-cis-undecaprenyl diphospho-[N-acetyl-alpha-D-glucosaminyl-(1->4)]-N-acetyl-alpha-D-muramoyl-L-alanyl-D-glutamyl-meso-2,6-diaminopimeloyl-D-alanyl-D-alanine + Peptidoglycan polymer (n-1 subunits)
Not balanced or not checked.
Compounds:
- di-trans,octa-cis-undecaprenyl diphosphate (MNXM1364683; chebi:58405), C55H89O7P2, charge -3, SMILES CC(C)=CCC/C(C)=C/CC/C(C)=C/CC/C(C)=C\CC/C(C)=C\CC/C(C)=C\CC/C(C)=C\CC/C(C)=C\CC/C(C)=C\CC/C(C)=C\CC/C(C)=C\COP(=O)([O-])OP(=O)([O-])[O-]
- Peptidoglycan polymer (n subunits) (MNXM7630; seedM:cpd15665)
- di-trans,octa-cis-undecaprenyl diphospho-[N-acetyl-alpha-D-glucosaminyl-(1->4)]-N-acetyl-alpha-D-muramoyl-L-alanyl-D-glutamyl-meso-2,6-diaminopimeloyl-D-alanyl-D-alanine (MNXM1370101; chebi:61388), C95H152N8O28P2, charge -4, SMILES CC(=O)N[C@H]1[C@H](O[C@H]2[C@H](O[C@H](C)C(=O)N[C@@H](C)C(=O)N[C@H](CCC(=O)N[C@@H](CCC[C@@H]([NH3+])C(=O)[O-])C(=O)N[C@H](C)C(=O)N[C@H](C)C(=O)[O-])C(=O)[O-])[C@@H](NC(C)=O)[C@@H](OP(=O)([O-])OP(=O)([O-])OC/C=C(/C)CC/C=C(/C)CC/C=C(/C)CC/C=C(/C)CC/C=C(/C)CC/C=C(/C)CC/C=C(/C)CC/C=C(/C)CC/C=C(\C)CC/C=C(\C)CCC=C(C)C)O[C@@H]2CO)O[C@H](CO)[C@@H](O)[C@@H]1O
- Peptidoglycan polymer (n-1 subunits) (MNXM5258; seedM:cpd15666)

The same reaction in each source database:
- ModelSEED rxn10199 (Peptidoglycan subunit synthesis; N-acetylmuranoyl-N-acetyl-D-glucosaminyltransferase; pentapeptide:peptidoglycan): Undecaprenyl-diphospho-N-acetylmuramoyl--N-acetylglucosamine-L-ala-D-glu-meso-2-6-diaminopimeloyl-D-ala-D-ala + Peptidoglycan polymer (n-1 subunits) = Bactoprenyl diphosphate + Peptidoglycan polymer (n subunits)
